Relations of Homo sapiens OR1E2 in Comparative Toxicogenomics Database, through Pathway Commons
Pathway Commons computed the links between genes from records about chemicals. Many just mean that two genes share a chemical or a treatment in the cited papers.

OR1E2 is affected by CGP 52608 [PMID 28238834]; benzo[a]pyrene [PMID 27901495]; cadmium atom [PMID 35301059]; crocidolite asbestos [PMID 17331233].
OR1E2 is in a complex with RORA.